Thiamine metabolism in an organism that the file does not name
Subsystem of OptFlux repository model iCyn731, a genome-scale metabolic model of an organism that the file does not name. It holds 7 reactions and 10 genes.
The model file names no subsystems; reactions are grouped by the subsystem or pathway that their identifiers have in BiGG, VMH, KEGG or MetaCyc, so a group may be only a fragment of its pathway.

- Pyruvate + H+ + Glyceraldehyde3-phosphate -> CO2 + 1-deoxy-D-xylulose5-phosphate in the cytosol. 1-Deoxy-D-xylulose-5-phosphate pyruvate-lyase (carboxylating) (EC 2.2.1.7), encoded by Cyan7425_4130.
- ATP + Toxopyrimidine -> ADP + 4-Amino-5-phosphomethyl-2-methylpyrimidine in the cytosol. ATP:4-amino-5-hydroxymethyl-2-methylpyrimidine 5-phosphotransferase (EC 2.7.1.49), encoded by Cyan7425_4277.
- ATP + 4-Amino-5-phosphomethyl-2-methylpyrimidine -> ADP + 4-Amino-2-methyl-5-diphosphomethylpyrimidine in the cytosol. ATP:4-amino-2-methyl-5-phosphomethylpyrimidine phosphotransferase (EC 2.7.4.7), encoded by Cyan7425_4277.
- H+ + 4-Methyl-5--2-phosphoethyl-thiazole + 4-Amino-2-methyl-5-diphosphomethylpyrimidine -> PPi + Thiamine phosphate in the cytosol. 2-Methyl-4-amino-5-hydroxymethylpyrimidine-diphosphate:4-methyl-5- (EC 2.5.1.3), encoded by Cyan7425_2521.
- ATP + Thiamine phosphate -> ADP + TPP in the cytosol. ATP:thiamin-phosphate phosphotransferase (EC 2.7.4.16), encoded by Cyan7425_0493.
- H2O + TPP -> H+ + Phosphate + Thiamine phosphate in the cytosol. TPP phosphohydrolase (EC 3.6.1.15), encoded by Cyan7425_4468.
- L-Cysteine + C15811 <-> L-Alanine + C15812 in the cytosol. L-cysteine:[ThiI] sulfurtransferase (EC 2.8.1.7), encoded by (Cyan7425_2362) and (Cyan7425_3348 or Cyan7425_5030 or Cyan7425_3416) and (Cyan7425_3442).

Genes: Cyan7425_4130, Cyan7425_4468, Cyan7425_0493, Cyan7425_2521, Cyan7425_4277, Cyan7425_2362, Cyan7425_3348, Cyan7425_5030, Cyan7425_3416, Cyan7425_3442